InterferonB signaling pathway regulated by RLRs
Mechanisms of non-segmented negative sense RNA viral antagonism of host RIG-I-like receptors. Daisy W. Leung. J Mol Biol. ;431(21):4281-4289. PMC6879798, F1

Interferon-β signaling pathway regulated by RLRs. Simplified schematic illustrating the recognition of PAMPS by RIG-I and MDA5, the activation of RIG-I and MDA5, and the subsequent stimulation of downstream signaling molecules leading to interferon-β production.

Automatic matches of the figure's words to Homo sapiens gene names (unchecked): TRIM25, MAVS, TRAF3, TANK
Automatic matches of the figure's words to Mus musculus gene names (unchecked): Trim25, Pt, Mavs, Traf3, Tank, Tbk1
